LPCAT3
Organism: Homo sapiens
Identifier: Q6P1A2
Protein name: Lysophospholipid acyltransferase 5

Regulation collected from pathway and interaction resources:
1. NR1H3 (Oxysterols receptor LXR-alpha) induces transcription of LPCAT3 [ExTRI, NTNU.Curated; PMID 20837115]

Intercellular roles and location: intracellular, transmembrane